2-[(3Z)-indol-3-ylidene]acetaldehyde (cpd47737) in ModelSEED biochemistry

formula C10H7NO, charge 0, mass 157.171; SMILES O=C/C=C1\C=Nc2ccccc21; InChIKey WSHRSMNGWCWSPM-VMPITWQZSA-N

Synonyms: 2-(indol-3-ylidene)acetaldehyde

MetaCyc CPD-23656

Formed in:
- O2 + Indoleacetaldehyde => H2O2 + 2-[(3Z)-indol-3-ylidene]acetaldehyde (rxn60123)
Consumed in:
- H2O + 2-[(3Z)-indol-3-ylidene]acetaldehyde => 3-Indoleglycolaldehyde (rxn57847)